Complex: Grik2-Grik3-Neto1 complex
Organism: Mus musculus
Source: CORUM 5.0

Subunits:
- Grik2
- Grik3
- Neto1